Target: tubulin beta 3 class III
Class: protein
Family: Tubulins
Genes: human TUBB3; mouse Tubb3; rat Tubb3

Ligands:
combretastatin A4 (inhibitor, inhibition; pIC50 8.2; human; PMID 23895532)